Equation: N-terminal L-aspartyl-[protein] + L-leucyl-tRNA(Leu) = N-terminal L-leucyl-L-aspartyl-[protein] + tRNA(Leu) + H(+)
Left side:
- N-terminal L-aspartyl-[protein]: GENERIC:12669; reactive part L-aspartyl group (CHEBI:64720)
- L-leucyl-tRNA(Leu): GENERIC:9622; reactive part 3'-(L-leucyl)adenylyl group (CHEBI:78494)
Right side:
- N-terminal L-leucyl-L-aspartyl-[protein]: GENERIC:12674; reactive part N-terminal L-leucyl-L-aspartate residue (CHEBI:133042)
- tRNA(Leu): GENERIC:9613; reactive part AMP 3'-end residue (CHEBI:78442)
- H(+) [hydron]: CHEBI:15378; formula H, charge 1; SMILES [H+]
Reaction SMILES (left to right): *C(=O)[C@@H]([NH3+])CC(=O)[O-].*P(=O)([O-])OC[C@H]1O[C@@H](N2C=NC3=C(N)N=CN=C32)[C@H](O)[C@@H]1OC(=O)[C@@H]([NH3+])CC(C)C>>*C(=O)[C@H](CC(=O)[O-])NC(=O)[C@@H]([NH3+])CC(C)C.*P(=O)([O-])OC[C@H]1O[C@@H](N2C=NC3=C(N)N=CN=C32)[C@H](O)[C@@H]1O.[H+]
Status: approved, chemically balanced.

Enzymes curated in Swiss-Prot (191 proteins, 191 organisms):
- Vibrio vulnificus (strain CMCP6): bpt (Q8DAR7; experimental; PMID:16492767)
- Acidovorax ebreus (strain TPSY) (Diaphorobacter sp. (strain TPSY)): bpt (B9MJA6; by sequence model)
- Acidovorax sp. (strain JS42): bpt (A1W7D8; by sequence model)
- Acinetobacter baumannii (strain AB0057): bpt (B7I7S8; by sequence model)
- Acinetobacter baumannii (strain ACICU): bpt (B2HUQ9; by sequence model)
- Acinetobacter baumannii (strain ATCC 17978 / DSM 105126 / CIP 53.77 / LMG 1025 / NCDC KC755 / 5377): bpt (A3M311; by sequence model)
- Acinetobacter baumannii (strain AYE): bpt (B0V8X8; by sequence model)
- Acinetobacter baumannii (strain SDF): bpt (B0VTF8; by sequence model)
- Acinetobacter baylyi (strain ATCC 33305 / BD413 / ADP1): bpt (Q6FDS2; by sequence model)
- Aeromonas hydrophila subsp. hydrophila (strain ATCC 7966 / DSM 30187 / BCRC 13018 / CCUG 14551 / JCM 1027 / KCTC 2358 / NCIMB 9240 / NCTC 8049): bpt (A0KJD9; by sequence model)
- Aeromonas salmonicida (strain A449): bpt (A4SNL5; by sequence model)
- Afipia carboxidovorans (strain ATCC 49405 / DSM 1227 / KCTC 32145 / OM5) (Oligotropha carboxidovorans): bpt (B6JGH2; by sequence model)
- Agrobacterium fabrum (strain C58 / ATCC 33970) (Agrobacterium tumefaciens (strain C58)): bpt (Q8UG81; by sequence model)
- Albidiferax ferrireducens (strain ATCC BAA-621 / DSM 15236 / T118) (Rhodoferax ferrireducens): bpt (Q21VY8; by sequence model)
- Alcanivorax borkumensis (strain ATCC 700651 / DSM 11573 / NCIMB 13689 / SK2): bpt (Q0VQ13; by sequence model)
- Alkalilimnicola ehrlichii (strain ATCC BAA-1101 / DSM 17681 / MLHE-1): bpt (Q0A7X7; by sequence model)
- Aromatoleum aromaticum (strain DSM 19018 / LMG 30748 / EbN1) (Azoarcus sp. (strain EbN1)): bpt (Q5P1A8; by sequence model)
- Azorhizobium caulinodans (strain ATCC 43989 / DSM 5975 / JCM 20966 / LMG 6465 / NBRC 14845 / NCIMB 13405 / ORS 571): bpt (A8HXU1; by sequence model)
- Bordetella avium (strain 197N): bpt (Q2KW46; by sequence model)
- Bordetella bronchiseptica (strain ATCC BAA-588 / NCTC 13252 / RB50) (Alcaligenes bronchisepticus): bpt (Q7WGE5; by sequence model)
- Bordetella parapertussis (strain 12822 / ATCC BAA-587 / NCTC 13253): bpt (Q7W4W7; by sequence model)
- Bordetella pertussis (strain Tohama I / ATCC BAA-589 / NCTC 13251): bpt (Q7VTR8; by sequence model)
- Bordetella petrii (strain ATCC BAA-461 / DSM 12804 / CCUG 43448 / CIP 107267 / Se-1111R): bpt (A9I8M3; by sequence model)
- Bradyrhizobium diazoefficiens (strain JCM 10833 / BCRC 13528 / IAM 13628 / NBRC 14792 / USDA 110): bpt (Q89K72; by sequence model)
- Bradyrhizobium sp. (strain BTAi1 / ATCC BAA-1182): bpt (A5EKJ1; by sequence model)
- Bradyrhizobium sp. (strain ORS 278): bpt (A4YWA5; by sequence model)
- Brucella abortus (strain 2308): bpt (Q2YNA4; by sequence model)
- Brucella abortus (strain S19): bpt (B2S504; by sequence model)
- Brucella abortus biovar 1 (strain 9-941): bpt (Q57DZ4; by sequence model)
- Brucella anthropi (strain ATCC 49188 / DSM 6882 / CCUG 24695 / JCM 21032 / LMG 3331 / NBRC 15819 / NCTC 12168 / Alc 37) (Ochrobactrum anthropi): bpt (A6X1Z7; by sequence model)
- Brucella canis (strain ATCC 23365 / NCTC 10854 / RM-666): bpt (A9MAD7; by sequence model)
- Brucella melitensis biotype 1 (strain ATCC 23456 / CCUG 17765 / NCTC 10094 / 16M): bpt (P63646; by sequence model)
- Brucella melitensis biotype 2 (strain ATCC 23457): bpt (C0RI93; by sequence model)
- Brucella ovis (strain ATCC 25840 / 63/290 / NCTC 10512): bpt (A5VPT9; by sequence model)
- Brucella suis (strain ATCC 23445 / NCTC 10510): bpt (B0CL81; by sequence model)
- Brucella suis biovar 1 (strain 1330): bpt (P63647; by sequence model)
- Burkholderia ambifaria (strain ATCC BAA-244 / DSM 16087 / CCUG 44356 / LMG 19182 / AMMD) (Burkholderia cepacia (strain AMMD)): bpt (Q0BFQ9; by sequence model)
- Burkholderia ambifaria (strain MC40-6): bpt (B1YPI7; by sequence model)
- Burkholderia cenocepacia (strain ATCC BAA-245 / DSM 16553 / LMG 16656 / NCTC 13227 / J2315 / CF5610) (Burkholderia cepacia (strain J2315)): bpt (B4E8N5; by sequence model)
- Burkholderia cenocepacia (strain HI2424): bpt (A0K730; by sequence model)
- Burkholderia lata (strain ATCC 17760 / DSM 23089 / LMG 22485 / NCIMB 9086 / R18194 / 383): bpt (Q39GX4; by sequence model)
- Burkholderia mallei (strain ATCC 23344): bpt (Q62K46; by sequence model)
- Burkholderia mallei (strain NCTC 10229): bpt (A2S373; by sequence model)
- Burkholderia mallei (strain NCTC 10247): bpt (A3MJ99; by sequence model)
- Burkholderia mallei (strain SAVP1): bpt (A1V4A4; by sequence model)
- Burkholderia multivorans (strain ATCC 17616 / 249): bpt (A9AJX3; by sequence model)
- Burkholderia orbicola (strain AU 1054): bpt (Q1BWM3; by sequence model)
- Burkholderia orbicola (strain MC0-3): bpt (B1K0S5; by sequence model)
- Burkholderia pseudomallei (strain 1106a): bpt (A3NUS2; by sequence model)
- Burkholderia pseudomallei (strain 1710b): bpt (Q3JSS7; by sequence model)
- Burkholderia pseudomallei (strain 668): bpt (A3N926; by sequence model)
- Burkholderia pseudomallei (strain K96243): bpt (Q63TV2; by sequence model)
- Burkholderia thailandensis (strain ATCC 700388 / DSM 13276 / CCUG 48851 / CIP 106301 / E264): bpt (Q2SVM0; by sequence model)
- Burkholderia vietnamiensis (strain G4 / LMG 22486) (Burkholderia cepacia (strain R1808)): bpt (A4JE23; by sequence model)
- Campylobacter jejuni (strain RM1221): bpt (Q5HU66; by sequence model)
- Campylobacter jejuni subsp. doylei (strain ATCC BAA-1458 / RM4099 / 269.97): bpt (A7H303; by sequence model)
- Campylobacter jejuni subsp. jejuni serotype O:2 (strain ATCC 700819 / NCTC 11168): bpt (Q9PNQ6; by sequence model)
- Campylobacter jejuni subsp. jejuni serotype O:23/36 (strain 81-176): bpt (A1W023; by sequence model)
- Campylobacter jejuni subsp. jejuni serotype O:6 (strain 81116 / NCTC 11828): bpt (A8FM84; by sequence model)
- Caulobacter vibrioides (strain ATCC 19089 / CIP 103742 / CB 15) (Caulobacter crescentus): bpt (Q9A7Z5; by sequence model)
- Caulobacter vibrioides (strain NA1000 / CB15N) (Caulobacter crescentus): bpt (B8GVD8; by sequence model)
- Cellvibrio japonicus (strain Ueda107) (Pseudomonas fluorescens subsp. cellulosa): bpt (B3PL52; by sequence model)
- Cereibacter sphaeroides (strain ATCC 17023 / DSM 158 / JCM 6121 / CCUG 31486 / LMG 2827 / NBRC 12203 / NCIMB 8253 / ATH 2.4.1.) (Rhodobacter sphaeroides): bpt (Q3J340; by sequence model)
- Cereibacter sphaeroides (strain ATCC 17029 / ATH 2.4.9) (Rhodobacter sphaeroides): bpt (A3PJ90; by sequence model)
- Cereibacter sphaeroides (strain KD131 / KCTC 12085) (Rhodobacter sphaeroides): bpt (B9KRL8; by sequence model)
- Chelativorans sp. (strain BNC1): bpt (Q11JA2; by sequence model)
- Chromobacterium violaceum (strain ATCC 12472 / DSM 30191 / JCM 1249 / CCUG 213 / NBRC 12614 / NCIMB 9131 / NCTC 9757 / MK): bpt (Q7NX30; by sequence model)
- Chromohalobacter israelensis (strain ATCC BAA-138 / DSM 3043 / CIP 106854 / NCIMB 13768 / 1H11) (Chromohalobacter salexigens): bpt (Q1QUS3; by sequence model)
- Colwellia psychrerythraea (strain 34H / ATCC BAA-681) (Vibrio psychroerythus): bpt (Q480P3; by sequence model)
- Cupriavidus metallidurans (strain ATCC 43123 / DSM 2839 / NBRC 102507 / CH34) (Ralstonia metallidurans): bpt (Q1LP26; by sequence model)
- Cupriavidus necator (strain ATCC 17699 / DSM 428 / KCTC 22496 / NCIMB 10442 / H16 / Stanier 337) (Ralstonia eutropha): bpt (Q0KBT3; by sequence model)
- Cupriavidus pinatubonensis (strain JMP 134 / LMG 1197) (Cupriavidus necator (strain JMP 134)): bpt (Q472J5; by sequence model)
- Cupriavidus taiwanensis (strain DSM 17343 / BCRC 17206 / CCUG 44338 / CIP 107171 / LMG 19424 / R1) (Ralstonia taiwanensis (strain LMG 19424)): bpt (B3R4T1; by sequence model)
- Dechloromonas aromatica (strain RCB): bpt (Q47GT0; by sequence model)
- Delftia acidovorans (strain DSM 14801 / SPH-1): bpt (A9BME3; by sequence model)
- Dinoroseobacter shibae (strain DSM 16493 / NCIMB 14021 / DFL 12): bpt (A8LSL0; by sequence model)
- Ectopseudomonas mendocina (strain ymp) (Pseudomonas mendocina): bpt (A4XUY1; by sequence model)
- Gillisella ampelina (strain ATCC BAA-846 / DSM 112012 / S4) (Agrobacterium vitis): bpt (B9JV68; by sequence model)
- Gluconacetobacter diazotrophicus (strain ATCC 49037 / DSM 5601 / CCUG 37298 / CIP 103539 / LMG 7603 / PAl5): bpt (A9HRQ0; by sequence model)
- Gluconobacter oxydans (strain 621H) (Gluconobacter suboxydans): bpt (Q5FUV3; by sequence model)
- Granulibacter bethesdensis (strain ATCC BAA-1260 / CGDNIH1): bpt (Q0BTF8; by sequence model)
- Hahella chejuensis (strain KCTC 2396): bpt (Q2SJK9; by sequence model)
- Halorhodospira halophila (strain DSM 244 / SL1) (Ectothiorhodospira halophila (strain DSM 244 / SL1)): bpt (A1WWV3; by sequence model)
- Helicobacter hepaticus (strain ATCC 51449 / 3B1): bpt (P59794; by sequence model)
- Herminiimonas arsenicoxydans: bpt (A4G7T6; by sequence model)
- Hyphomonas neptunium (strain ATCC 15444): bpt (Q0C3S3; by sequence model)
- Jannaschia sp. (strain CCS1): bpt (Q28R42; by sequence model)
- Janthinobacterium sp. (strain Marseille) (Minibacterium massiliensis): bpt (A6T105; by sequence model)
- Leptospira borgpetersenii serovar Hardjo-bovis (strain JB197): bpt (Q04SK8; by sequence model)
- Leptospira borgpetersenii serovar Hardjo-bovis (strain L550): bpt (Q050N5; by sequence model)
- Leptospira interrogans serogroup Icterohaemorrhagiae serovar Lai (strain 56601): bpt (Q8F4R6; by sequence model)
- Leptospira interrogans serogroup Icterohaemorrhagiae serovar copenhageni (strain Fiocruz L1-130): bpt (Q72R21; by sequence model)
- Leptothrix cholodnii (strain ATCC 51168 / LMG 8142 / SP-6) (Leptothrix discophora (strain SP-6)): bpt (B1Y1E7; by sequence model)
- Maricaulis maris (strain MCS10) (Caulobacter maris): bpt (Q0APD6; by sequence model)
- Marinobacter nauticus (strain ATCC 700491 / DSM 11845 / VT8) (Marinobacter aquaeolei): bpt (A1U1G9; by sequence model)
- Mesorhizobium japonicum (strain LMG 29417 / CECT 9101 / MAFF 303099) (Mesorhizobium loti (strain MAFF 303099)): bpt (Q983E4; by sequence model)
- Methylibium petroleiphilum (strain ATCC BAA-1232 / LMG 22953 / PM1): bpt (A2SFU1; by sequence model)
- Methylobacillus flagellatus (strain ATCC 51484 / DSM 6875 / VKM B-1610 / KT): bpt1 (Q1H2E4; by sequence model)
- Methylobacterium nodulans (strain LMG 21967 / CNCM I-2342 / ORS 2060): bpt (B8IPM0; by sequence model)
- Methylobacterium sp. (strain 4-46): bpt (B0UJ71; by sequence model)
- Methylorubrum extorquens (strain CM4 / NCIMB 13688) (Methylobacterium extorquens): bpt (B7KPZ2; by sequence model)
- Methylorubrum extorquens (strain PA1) (Methylobacterium extorquens): bpt (A9VY56; by sequence model)
- Methylorubrum populi (strain ATCC BAA-705 / NCIMB 13946 / BJ001) (Methylobacterium populi): bpt (B1ZJU3; by sequence model)
- Nitrobacter hamburgensis (strain DSM 10229 / NCIMB 13809 / X14): bpt (Q1QL63; by sequence model)
- Nitrobacter winogradskyi (strain ATCC 25391 / DSM 10237 / CIP 104748 / NCIMB 11846 / Nb-255): bpt (Q3SRC0; by sequence model)
- Nitrosococcus oceani (strain ATCC 19707 / BCRC 17464 / JCM 30415 / NCIMB 11848 / C-107): bpt (Q3J7Z6; by sequence model)
- Nitrosomonas europaea (strain ATCC 19718 / CIP 103999 / KCTC 2705 / NBRC 14298): bpt (Q82ST4; by sequence model)
- Nitrosospira multiformis (strain ATCC 25196 / NCIMB 11849 / C 71): bpt (Q2Y5H6; by sequence model)
- Novosphingobium aromaticivorans (strain ATCC 700278 / DSM 12444 / CCUG 56034 / CIP 105152 / NBRC 16084 / F199): bpt (Q2G9C7; by sequence model)
- Paraburkholderia phymatum (strain DSM 17167 / CIP 108236 / LMG 21445 / STM815) (Burkholderia phymatum): bpt (B2JKL8; by sequence model)
- Paraburkholderia phytofirmans (strain DSM 17436 / LMG 22146 / PsJN) (Burkholderia phytofirmans): bpt (B2T3H8; by sequence model)
- Paraburkholderia xenovorans (strain LB400): bpt (Q13ZM2; by sequence model)
- Paracidovorax citrulli (strain AAC00-1) (Acidovorax citrulli): bpt (A1TRT1; by sequence model)
- Paracoccus denitrificans (strain Pd 1222): bpt (A1B416; by sequence model)
- Paramagnetospirillum magneticum (strain ATCC 700264 / AMB-1) (Magnetospirillum magneticum): bpt (Q2W440; by sequence model)
- Parvibaculum lavamentivorans (strain DS-1 / DSM 13023 / NCIMB 13966): bpt (A7HX57; by sequence model)
- Phenylobacterium zucineum (strain HLK1): bpt (B4RBQ2; by sequence model)
- Polaromonas naphthalenivorans (strain CJ2): bpt (A1VN09; by sequence model)
- Polaromonas sp. (strain JS666 / ATCC BAA-500): bpt (Q12B44; by sequence model)
- Polynucleobacter asymbioticus (strain DSM 18221 / CIP 109841 / QLW-P1DMWA-1) (Polynucleobacter necessarius subsp. asymbioticus): bpt (A4SWU6; by sequence model)
- Polynucleobacter necessarius subsp. necessarius (strain STIR1): bpt (B1XV76; by sequence model)
- Pseudoalteromonas atlantica (strain T6c / ATCC BAA-1087): bpt (Q15TA0; by sequence model)
- Pseudomonas aeruginosa (strain ATCC 15692 / DSM 22644 / CIP 104116 / JCM 14847 / LMG 12228 / 1C / PRS 101 / PAO1): bpt (Q9I0M0; by sequence model)
- Pseudomonas aeruginosa (strain LESB58): bpt (B7UV23; by sequence model)
- Pseudomonas aeruginosa (strain UCBPP-PA14): bpt (Q02NB0; by sequence model)
- Pseudomonas entomophila (strain DSM 28517 / CCUG 61470 / CECT 7985 / L48): bpt (Q1IBD6; by sequence model)
- Pseudomonas fluorescens (strain ATCC BAA-477 / NRRL B-23932 / Pf-5): bpt (Q4K9V0; by sequence model)
- Pseudomonas fluorescens (strain Pf0-1): bpt (Q3KA78; by sequence model)
- Pseudomonas fluorescens (strain SBW25): bpt (C3JY60; by sequence model)
- Pseudomonas paraeruginosa (strain DSM 24068 / PA7) (Pseudomonas aeruginosa (strain PA7)): bpt (A6V4G8; by sequence model)
- Pseudomonas putida (strain ATCC 47054 / DSM 6125 / CFBP 8728 / NCIMB 11950 / KT2440): bpt (Q88FS6; by sequence model)
- Pseudomonas putida (strain ATCC 700007 / DSM 6899 / JCM 31910 / BCRC 17059 / LMG 24140 / F1): bpt (A5W1H0; by sequence model)
- Pseudomonas putida (strain GB-1): bpt (B0KLX4; by sequence model)
- Pseudomonas putida (strain W619): bpt (B1JBE6; by sequence model)
- Pseudomonas savastanoi pv. phaseolicola (strain 1448A / Race 6) (Pseudomonas syringae pv. phaseolicola (strain 1448A / Race 6)): bpt (Q48H68; by sequence model)
- Pseudomonas syringae pv. syringae (strain B728a): bpt (Q4ZRK9; by sequence model)
- Pseudomonas syringae pv. tomato (strain ATCC BAA-871 / DC3000): bpt (Q87ZS3; by sequence model)
- Ralstonia nicotianae (strain ATCC BAA-1114 / GMI1000) (Ralstonia solanacearum): bpt (Q8XYZ0; by sequence model)
- Ralstonia pickettii (strain 12J): bpt (B2UFW5; by sequence model)
- Rhizobium etli (strain ATCC 51251 / DSM 11541 / JCM 21823 / NBRC 15573 / CFN 42): bpt (Q2KA31; by sequence model)
- Rhizobium johnstonii (strain DSM 114642 / LMG 32736 / 3841) (Rhizobium leguminosarum bv. viciae): bpt (Q1MIV1; by sequence model)
- Rhizobium leguminosarum bv. trifolii (strain WSM2304): bpt (B5ZX28; by sequence model)
- Rhizobium meliloti (strain 1021) (Ensifer meliloti) (Sinorhizobium meliloti): bpt (Q92KF8; by sequence model)
- Rhizobium rhizogenes (strain K84 / ATCC BAA-868) (Agrobacterium radiobacter): bpt (B9JCW7; by sequence model)
- Rhizorhabdus wittichii (strain DSM 6014 / CCUG 31198 / JCM 15750 / NBRC 105917 / EY 4224 / RW1) (Sphingomonas wittichii): bpt (A5V8Y6; by sequence model)
- Rhodopseudomonas palustris (strain ATCC BAA-98 / CGA009): bpt (Q6N6A7; by sequence model)
- Rhodopseudomonas palustris (strain BisA53): bpt (Q07M86; by sequence model)
- Rhodopseudomonas palustris (strain BisB18): bpt (Q214I7; by sequence model)
- Rhodopseudomonas palustris (strain BisB5): bpt (Q136V2; by sequence model)
- Rhodopseudomonas palustris (strain HaA2): bpt (Q2IWT7; by sequence model)
- Rhodopseudomonas palustris (strain TIE-1): bpt (B3QJI8; by sequence model)
- Rhodospirillum rubrum (strain ATCC 11170 / ATH 1.1.1 / DSM 467 / LMG 4362 / NCIMB 8255 / S1): bpt (Q2RTA0; by sequence model)
- Roseobacter denitrificans (strain ATCC 33942 / OCh 114) (Erythrobacter sp. (strain OCh 114)) (Roseobacter denitrificans): bpt (Q165K9; by sequence model)
- Ruegeria pomeroyi (strain ATCC 700808 / DSM 15171 / DSS-3) (Silicibacter pomeroyi): bpt (Q5LQC3; by sequence model)
- Ruegeria sp. (strain TM1040) (Silicibacter sp.): bpt (Q1GIA1; by sequence model)
- Saccharophagus degradans (strain 2-40 / ATCC 43961 / DSM 17024): bpt (Q21K29; by sequence model)
- Shewanella amazonensis (strain ATCC BAA-1098 / SB2B): bpt (A1S7A3; by sequence model)
- Shewanella oneidensis (strain ATCC 700550 / JCM 31522 / CIP 106686 / LMG 19005 / NCIMB 14063 / MR-1): bpt (Q8EDW7; by sequence model)
- Shewanella putrefaciens (strain CN-32 / ATCC BAA-453): bpt (A4Y7L3; by sequence model)
- Shewanella sp. (strain ANA-3): bpt (A0KW19; by sequence model)
- Shewanella sp. (strain MR-4): bpt (Q0HJP1; by sequence model)
- Shewanella sp. (strain MR-7): bpt (Q0HVY7; by sequence model)
- Sinorhizobium medicae (strain WSM419) (Ensifer medicae): bpt (A6U7N6; by sequence model)
- Sphingomonas elodea: bpt (P59795; by sequence model)
- Sphingopyxis alaskensis (strain DSM 13593 / LMG 18877 / RB2256) (Sphingomonas alaskensis): bpt (Q1GWA7; by sequence model)
- Stenotrophomonas maltophilia (strain K279a): bpt (B2FTC1; by sequence model)
- Stenotrophomonas maltophilia (strain R551-3): bpt (B4SP02; by sequence model)
- Stutzerimonas stutzeri (strain A1501) (Pseudomonas stutzeri): bpt (A4VLV4; by sequence model)
- Teredinibacter turnerae (strain ATCC 39867 / T7901): bpt (C5BIJ7; by sequence model)
- Thiobacillus denitrificans (strain ATCC 25259 / T1): bpt (Q3SH94; by sequence model)
- Variovorax paradoxus (strain S110): bpt (C5CYP5; by sequence model)
- Verminephrobacter eiseniae (strain EF01-2): bpt (A1WNY2; by sequence model)
- Vibrio campbellii (strain ATCC BAA-1116): bpt (A7N1L8; by sequence model)
- Vibrio cholerae serotype O1 (strain ATCC 39315 / El Tor Inaba N16961): bpt (Q9KRA6; by sequence model)
- Vibrio cholerae serotype O1 (strain ATCC 39541 / Classical Ogawa 395 / O395): bpt (A5F7F2; by sequence model)
- Vibrio cholerae serotype O1 (strain M66-2): bpt (C3LN58; by sequence model)
- Vibrio parahaemolyticus serotype O3:K6 (strain RIMD 2210633): bpt (Q87QY2; by sequence model)
- Vibrio vulnificus (strain YJ016): bpt (Q7MJ43; by sequence model)
- Xanthobacter versatilis: bpt (A7INB9; by sequence model)
- Xanthomonas campestris pv. campestris (strain 8004): bpt (Q4US26; by sequence model)
- Xanthomonas campestris pv. campestris (strain ATCC 33913 / DSM 3586 / NCPPB 528 / LMG 568 / P 25): bpt (Q8PBH8; by sequence model)
- Xanthomonas campestris pv. campestris (strain B100): bpt (B0RY43; by sequence model)
- Xanthomonas citri pv. citri (strain 306): bpt (Q8PN34; by sequence model)
- Xanthomonas euvesicatoria pv. vesicatoria (strain 85-10) (Xanthomonas campestris pv. vesicatoria): bpt (Q3BW59; by sequence model)
- Xanthomonas oryzae pv. oryzae (strain KACC10331 / KXO85): bpt (Q5H2F6; by sequence model)
- Xanthomonas oryzae pv. oryzae (strain MAFF 311018): bpt (Q2P5C8; by sequence model)
- Xanthomonas oryzae pv. oryzae (strain PXO99A): bpt (B2STA8; by sequence model)
- Xylella fastidiosa (strain 9a5c): bpt (Q9PEL0; by sequence model)
- Xylella fastidiosa (strain M12): bpt (B0U219; by sequence model)
- Xylella fastidiosa (strain M23): bpt (B2I7M5; by sequence model)
- Xylella fastidiosa (strain Temecula1 / ATCC 700964): bpt (Q87EJ8; by sequence model)

Literature: PMID:16492767

Enzyme classification: EC 2.3.2.29, aspartate/glutamate leucyltransferase
Cross-references: MetaCyc RXN-17899
Rhea entry RHEA:50420.
